MCX1 (SGD:S000000431)
Organism: Saccharomyces cerevisiae S288C
Type: Gene Ontology causal activity model

Annotated activities:
- MCX1 has ATP binding; part of positive regulation of protein-pyridoxal-5-phosphate linkage [direct assay: PMID 25957689]
- MCX1 has ATP hydrolysis activity [direct assay: PMID 25957689]
- MCX1 acts in protein refolding [mutant phenotype: PMID 16460754]
- MCX1 acts in positive regulation of protein-pyridoxal-5-phosphate linkage (input HEM1) [direct assay: PMID 25957689]
- MCX1 acts in protein import into mitochondrial matrix [mutant phenotype: PMID 27398316]
Other statements:
- MCX1 (located in mitochondrial matrix) [direct assay: PMID 9827555]
- MCX1 (located in mitochondrion) [high throughput direct assay: PMID 24769239]